2-acetylphloroglucinol acetyltransferase
KEGG ortholog K22840
Symbol: phlB
EC: 2.3.1.272

[Reactions catalysed]
- 2 2-Acetylphloroglucinol <=> 2,4-Diacetylphloroglucinol + Phloroglucinol (R12087)

[Functional classification]
- KEGG Orthology (KO) > Not Included in Pathway or Brite > Unclassified: metabolism > Enzymes with EC numbers
- Enzymes > 2. Transferases > 2.3  Acyltransferases > 2.3.1  Transferring groups other than aminoacyl groups > 2.3.1.272  2-acetylphloroglucinol acetyltransferase

[Cross-references]
- COG: COG1545

[References]
- Hayashi A et al. Molecular and catalytic properties of monoacetylphloroglucinol acetyltransferase from Pseudomonas sp. YGJ3. Biosci Biotechnol Biochem 76:559-66 (2012) doi:10.1271/bbb.110860
